pyrin
KEGG ortholog K12803
Symbol: MEFV

[Pathways]
- NOD-like receptor signaling pathway (map04621)
- Cytosolic DNA-sensing pathway (map04623)
- Yersinia infection (map05135)

[Diseases]
- Familial Mediterranean fever (H00288)
- Acute febrile neutrophilic dermatosis (H02590)

[Functional classification]
- KEGG Orthology (KO) > Brite Hierarchies > Protein families: genetic information processing > Membrane trafficking
- Membrane trafficking > Autophagy > Other autophagy associated proteins > TRIM-directed selective autophagy

[Genes in model organisms]
- Homo sapiens (human): MEFV
- Mus musculus (house mouse): Mefv
- Rattus norvegicus (rat): Mefv

[References]
- Chae JJ et al. Targeted disruption of pyrin, the FMF protein, causes heightened sensitivity to endotoxin and a defect in macrophage apoptosis. Mol Cell 11:591-604 (2003) PMID:12667444
- Ancient missense mutations in a new member of the RoRet gene family are likely to cause familial Mediterranean fever. The International FMF Consortium. Cell 90:797-807 (1997) PMID:9288758
